Regulon: Cobalamin regulon
Organism: Burkholderia mallei ATCC 23344
Source: RegPrecise 3
Regulator type: RNA regulatory element
Size: 13 genes in 3 operons
Method: comparative genomics reconstruction; positions are relative to the first gene's start codon
Biological process: Cobalamin biosynthesis
Effector: Adenosylcobalamin
Regulator family: RF00174
Regulog: Cobalamin - Burkholderia

Regulated operons:
Operon cobG-cbiC-cbiL-cbiGH
  Element: TACAGCGTCCGTCGA... at -309 (score 58.2)
  cobG (BMA1161): Cobalamin biosynthesis protein CobG
  cbiC (BMA1162): Cobalt-precorrin-8x methylmutase (EC 5.4.1.2)
  cbiL (BMA1163): Cobalt-precorrin-2 C20-methyltransferase (EC 2.1.1.130)
  cbiGH (BMA1164): Cobalamin biosynthesis protein CbiG / Cobalt-precorrin-3b C17-methyltransferase
Operon hoxN-cobW-cobN
  Element: CGTTTCGGTGCTCGC... at -571 (score 37.8)
  hoxN (BMA1172): HoxN/HupN/NixA family cobalt transporter
  cobW (BMA1171): CobW GTPase involved in cobalt insertion for B12 biosynthesis
  cobN (BMA1170): CobN component of cobalt chelatase involved in B12 biosynthesis
Operon btuB-btuC-btuD-cobT-cobS-cobC
  Element: TAAACTGGCGCCGCC... at -336 (score 17.7)
  btuB (BMA0685): Outer membrane vitamin B12 receptor BtuB
  btuC (BMA0686): ABC-type cobalamin transport system, permease component
  btuD (BMA0687): ABC-type cobalamin transport system, ATPase components
  cobT (BMA0688): Nicotinate-nucleotide--dimethylbenzimidazole phosphoribosyltransferase (EC 2.4.2.21)
  cobS (BMA0689): Cobalamin-5-phosphate synthase CobS
  cobC (BMA0690): Alpha-ribazole-5'-phosphate phosphatase (EC 3.1.3.73)
